Flahaut2013 - Genome-scale metabolic model of L.lactis (MG1363) (BioModels MODEL1310300000): Sterol Biosynthesis
Organism: Lactococcus lactis
4 reactions and 4 genes.

reaction | equation | compartment | EC | gene rule | PMID
HMGCOAR: Hydroxymethylglutaryl CoA reductase | Coenzyme_A + R Mevalonate + 2 Nicotinamide adenine dinucleotide phosphate <=> 2 H + Hydroxymethylglutaryl_CoA + 2 Nicotinamide adenine dinucleotide phosphate reduced | cytoplasm | 1.1.1.34 | llmg_0931 | -
MEVK: mevalonate kinase | ATP + R Mevalonate => R 5 Phosphomevalonate + ADP + H | cytoplasm | - | llmg_0425 | -
PMEVK: phosphomevalonate kinase | R 5 Phosphomevalonate + ATP => R 5 Diphosphomevalonate + ADP | cytoplasm | 2.7.4.2 | llmg_0427 | -
DPMVD: diphosphomevalonate decarboxylase | R 5 Diphosphomevalonate + ATP => ADP + CO2 + Isopentenyl_diphosphate + Phosphate | cytoplasm | 4.1.1.33 | llmg_0426 | -

Genes: llmg_0426, llmg_0931, llmg_0425, llmg_0427